Category: NOTCH
Organism: Homo sapiens
Source: CellChatDB complex, pathway

Members (10):
DLK1, DLL1, DLL3, DLL4, JAG1, JAG2, NOTCH1, NOTCH2, NOTCH3, NOTCH4